Candidate Homo sapiens genes, from OCR of the figure and alias matching: SLC18A2, TPH2, TDO2, MAOA, SLC6A4, HLA-C, TPH1, SLC18A1, MAPK1, MAPK3, MAPK11, MAPK12, MAPK13, MAPK14, MAPK8, MAPK9, MAPK10, CD8A, CD8B, NFATC1, NFATC2, NFATC3, NFATC4, NFAT5, TRBV20OR9-2, TRA, TRB, TRD, TRG

Caption: Schematics are presented, showing an intratumoral serotonin axis regulation of CD8 T cell antitumor immunity. In this model, SERT restrains CD8 T cell antitumor responses by inhibiting the CD8 T cell-autocrine 5-HT signaling pathway in a solid tumor. CD8 T cells are major producers of 5-HT (or serotonin) in the tumor microenvironment (TME). Upon recognition of tumor antigen, tumor-infiltrating CD8 T cells upregulate TPH1, which synthesizes 5-HT followed by releasing it into the TME to enhance T cell activation via 5-HT signaling. Meanwhile, tumor-infiltrating CD8 T cells also upregulate SERT, which acts in a negative-feedback loop to downregulate T cell activation by terminating 5-HT signaling via the reuptake of extracellular 5-HT from the TME. Blocking SERT activity using established SSRI antidepressants accumulates 5-HT in the TME, leading to the activation of the 5-HTR-MAPK-TCR signaling pathway and enhancement of CD8 T cell antitumor reactivities. This local serotonin accumulation induced by SSRIs resembles the effect observed in neuronal tissues, where SSRIs block the reuptake of serotonin by the presynaptic neuron, thereby accumulating serotonin secreted by the presynaptic neuron and stimulating neuronal activity. Note SSRIs exhibit different effects on systemic serotonin, where SSRIs block platelet uptake of gut enterochromaffin cell (EC)-produced serotonin and deplete serum serotonin
Paper: Serotonin transporter inhibits antitumor immunity through regulating the intratumoral serotonin axis. Bo Li, et al. Cell. 2025 Jul 10;188(14). PMC12255530, F7
Pathway figure: Working model of intratumoral serotonin axis regulation of CD8 T cell anti-tumor immunity
